Possible Homo sapiens genes, matched automatically to the figure's text: TRAF3IP2, GATA4, TRAF6, CGAS, MTOR, ATM, CEBPB, BRD4, IL1R1
Possible Mus musculus genes, matched automatically to the figure's text: Traf3ip2, Gata4, Traf6, Cgas, Mtor, Atm, Cebpb, Brd4

Caption: Schematic of the different mechanisms involved in Senescence Associated Secretory Phenotype (SASP) regulation. This figure shows the different pathways involved in regulating SASP. Most of the pathways converge to activate the transcription factors NF-κB and c/EBPβ in senescent cells. The autocrine feed forward signaling of different pro-inflammatory cytokines such as IL-1A, IL-6, and IL-8 is illustrated. ZCAN4 promotes the expression of inflammatory cytokines via NF-κB. TAK1 activates p38/MAPK, a kinase that subsequently engages PI3K/Akt/mTOR pathway. mTOR is capable of activating the NF-κB signaling directly as well as indirectly via IL-1A. GATA-4 links autophagy and DNA damage response to SASP via IL-1A and TRAF3IP2. NAD+, ROS, and DNA from damaged mitochondria are also involved in regulating SASP. Increase in transcription of LINE-1, a retrotransposable element in senescent cells facilitates accumulation of cDNA in the cytoplasm which leads to the activation of cGAS/STING pathway. In addition to LINE-1, CCFs, and DNA from damaged mitochondria are recognized by cGAS to generate cGAMP which subsequently activates STING to induce expression of SASP factors. The triggers for SASP activation can originate within the cell such as DNA damage, CCFs, cytosolic DNA or act on membrane receptors such as HMGB1, IL-1A, IL-6, and IL-8. Degradation of the inhibitor IκBα which sequesters NF-κB in cytosol, leads to nuclear translocation of NF-κB leading to expression of SASP genes. Recruitment of the chromatin reader BRD4 to newly activated super-enhancers adjacent to key SASP genes is needed for the SASP and downstream paracrine signaling. CCFs, cytoplasmic chromatin fragments; ROS, reactive oxygen species.
Paper: Mechanisms of Cellular Senescence: Cell Cycle Arrest and Senescence Associated Secretory Phenotype. Ruchi Kumari, et al. Front Cell Dev Biol. 2021;9:645593. PMC8039141, F2
Pathway figure: The different mechanisms involved in Senescence Associated Secretory Phenotype (SASP) regulation
